Receptor: LPHN1
Organism: Homo sapiens

Ligands in cell-cell communication lists:
1. SHANK1 (SH3 and multiple ankyrin repeat domains protein 1): listed by Ramilowski 2015, iTALK; literature supported